A logical model

Compartments: extracellular; cytosol

Species
- FGFR3_stimulus [extracellular]: symbol S_3; fixed. Refer to an FGFR3 stimulus.
- DNA_damage [extracellular]: symbol S_33; fixed. Agents that damage DNA.
- EGFR_stimulus [extracellular]: symbol S_35; fixed. Refer an EGFR stimulus.
- TGFBR_stimulus [extracellular]: symbol S_39; fixed. TGFBR_stimulus refers to a stimulus known to cause TGFBR activation.
- p21 [cytosol]: symbol S_1; initial 0; levels 0-1. Name: Cyclin-dependent kinase inhibitor 1A Gene Name: CDKN1A UNIPROT ID: P38936 Gene ID: 1026
- PTEN [cytosol]: symbol S_2; initial 0; levels 0-1. Name: Phosphatase and tensin homolog Gene Name: PTEN UNIPROT ID: P60484 Gene ID: 5728
- SPRY [cytosol]: symbol S_4; initial 0; levels 0-1. Name: Protein sprouty homolog 2 Gene Name: SPRY2 UNIPROT ID: O43597 Gene ID: 10253
- BCL2 [cytosol]: symbol S_5; initial 0; levels 0-1. Name: Apoptosis regulator Bcl-2 Gene Name: BCL2 UNIPROT ID: P10415 Gene ID: 596
- ATF2 [cytosol]: symbol S_6; initial 0; levels 0-1. Name: Cyclic AMP-dependent transcription factor ATF-2 Gene Name: ATF2 UNIPROT ID: P15336 Gene ID: 1386
- SMAD [cytosol]: symbol S_7; initial 0; levels 0-1. Name: Mothers against decapentaplegic homolog 2, 3, and 4 Gene Name: SMAD2, SMAD3, SMAD4 UNIPROT ID: Q15796, P84022, Q13485 Gene ID: 4087, 4088, 4089
- Growth_Arrest [cytosol]: symbol S_8; initial 0; levels 0-1. Cell growth arrest
- FOS [cytosol]: symbol S_9; initial 0; levels 0-1. Name: Proto-oncogene c-Fos Gene Name: FOS UNIPROT ID: P01100 Gene ID: 2353
- TAK1 [cytosol]: symbol S_10; initial 0; levels 0-1. Name: Mitogen-activated protein kinase kinase kinase 7 Gene Name: MAP3K7 UNIPROT ID: O43318 Gene ID: 6885
- SOS [cytosol]: symbol S_11; initial 0; levels 0-1. Name: Son of sevenless homolog 1 and 2 Gene Name: SOS1, SOS2 UNIPROT ID: Q07889, Q07890 Gene ID: 6654, 6655
- p38 [cytosol]: symbol S_12; initial 0; levels 0-1. Name: Mitogen-activated protein kinase 11, 12, 13, and 14 Gene Name: MAPK11, MAPK12, MAPK13, MAPK14 UNIPROT ID: Q15759, P53778, O15264, Q16539 Gene ID: 5600, 6300, 5603, 1432
- MAX [cytosol]: symbol S_13; initial 0; levels 0-1. Name: Myc-associated factor X Gene Name: MAX UNIPROT ID: P61244 Gene ID: 4149
- PKC [cytosol]: symbol S_14; initial 0; levels 0-1. Name: Protein kinase C alpha, beta, and gamma Gene Name: PRKCA, PRKCB, PRKCG UNIPROT ID: P17252, P05771, P05129 Gene ID: 5578, 5579, 5582
- MTK1 [cytosol]: symbol S_15; initial 0; levels 0-1. Name: Mitogen-activated protein kinase kinase kinase 4 Gene Name: MAP3K4 UNIPROT ID: Q9Y6R4 Gene ID: 4216
- PPP2CA [cytosol]: symbol S_16; initial 0; levels 0-1. Name: Protein phosphatase 2 catalytic subunit alpha Gene Name: PPP2CA UNIPROT ID: P67775 Gene ID: 5515
- FRS2 [cytosol]: symbol S_17; initial 0; levels 0-1. Name: Fibroblast growth factor receptor substrate 2 Gene Name: FRS2 UNIPROT ID: Q8WU20 Gene ID: 10818
- FOXO3 [cytosol]: symbol S_18; initial 0; levels 0-1. Name: Forkhead box protein O3 Gene Name: FOXO3 UNIPROT ID: O43524 Gene ID: 2309
- ELK1 [cytosol]: symbol S_19; initial 0; levels 0-1. Name: ETS domain-containing protein Elk-1 Gene Name: ELK1 UNIPROT ID: P19419 Gene ID: 2002
- EGFR [cytosol]: symbol S_20; initial 0; levels 0-1. Name: Epidermal growth factor receptor Gene Name: EGFR UNIPROT ID: P00533 Gene ID: 1956
- p70 [cytosol]: symbol S_21; initial 0; levels 0-1. Name: Ribosomal protein S6 kinase beta 1 and 2 Gene Name: RPS6KB1 and RPS6KB2 UNIPROT ID: P23443, Q9UBS0 Gene ID: 6198, 6199
- MYC [cytosol]: symbol S_22; initial 0; levels 0-1. Name: V-myc avian myelocytomatosis viral oncogene homolog Gene Name: MYC UNIPROT ID: P01109 Gene ID: 420332
- AKT [cytosol]: symbol S_23; initial 0; levels 0-1. Gene Name: AKT1, AKT2, and AKT3 UNIPROT ID: P31749, P31751, Q9Y243 Name: Serine/threonine-protein kinase AKT family Gene ID: 207, 208, 10000
- DUSP1 [cytosol]: symbol S_24; initial 0; levels 0-1. Name: Dual specificity protein phosphatase 1 Gene Name: DUSP1 UNIPROT ID: P28562 Gene ID: 1843
- MSK [cytosol]: symbol S_25; initial 0; levels 0-1. Name: Ribosomal protein S6 kinase alpha 4 and 5 Gene Name: RPS6KA4, RPS6KA5 UNIPROT ID: O75676, O75582 Gene ID: 8986, 9252
- GAB1 [cytosol]: symbol S_26; initial 0; levels 0-1. Name: GRB2-associated-binding protein 1 Gene Name: GAB1 UNIPROT ID: Q13480 Gene ID: 2549
- GRB2 [cytosol]: symbol S_27; initial 0; levels 0-1. Name: Growth factor receptor-bound protein 2 Gene Name: GRB2 UNIPROT ID: P62993 Gene ID: 2885
- JNK [cytosol]: symbol S_28; initial 0; levels 0-1. Name: Mitogen-activated protein kinase 8, 9, and 10 Gene Name: MAPK8, MAPK9, MAPK10 UNIPROT ID: P45983, P45984, P53779 Gene ID: 5599, 5601, 5602
- ERK [cytosol]: symbol S_29; initial 0; levels 0-1. Name: Mitogen-activated protein kinases 1 and 3 Gene Name: MAPK1, MAPK3 UNIPROT ID: P28482, P27361 Gene ID: 5594, 5595
- PLCG [cytosol]: symbol S_30; initial 0; levels 0-1. Name: Phospholipase C, gamma 1 and 2 Gene Name: PLCG1, PLCG2 UNIPROT ID: P19174, P16885 Gene ID: 5335, 5336
- p14 [cytosol]: symbol S_31; initial 0; levels 0-1. Name: Cyclin-dependent kinase inhibitor 2A Gene Name: CDKN2A UNIPROT ID: P42771 Gene ID: 1029
- MAP3K1_3 [cytosol]: symbol S_32; initial 0; levels 0-1. Name: Mitogen-activated protein kinase kinase kinase 1, 2, and 3 Gene Name: MAP3K1, MAP3K2, MAP3K3 UNIPROT ID: Q13233, Q9Y2U5, Q99759 Gene ID: 4214, 10746, 4215
- RSK [cytosol]: symbol S_34; initial 0; levels 0-1. Name: Ribosomal protein S6 kinase alpha-1, 2, 3, and 6 Gene Name: RPS6KA1, RPS6KA2, RPS6KA3, RPS6KA6 UNIPROT ID: Q15418, Q15349, P51812, Q9UK32 Gene ID: 6195, 6196, 6197, 27330
- GADD45 [cytosol]: symbol S_36; initial 0; levels 0-1. Name: Growth arrest and DNA damage-inducible protein GADD45 alpha, beta, and gamma Gene Name: GADD45A, GADD45B, GADD45G UNIPROT ID: P24522, O75293, O95257 Gene ID: 1647, 4616, 10912
- RAS [cytosol]: symbol S_37; initial 0; levels 0-1. Name: GTPase HRas, GTPase KRas, and GTPase NRas Gene Name: HRAS, KRAS, NRAS UNIPROT ID: P01112, P01116, P01111 Gene ID: 3265, 3845, 4893
- AP1 [cytosol]: symbol S_38; initial 0; levels 0-1. Name: Activator protein 1 Gene Name: JUN/FOS/ATF2 UNIPROT ID: P05412/P01100/ P15336 Gene ID: 3725/2353/1386 AP1 is a heterodimer of either JUN and FOS or ATF2
- ATM [cytosol]: symbol S_40; initial 0; levels 0-1. Name: Serine-protein kinase ATM Gene Name: ATM UNIPROT ID: Q13315 Gene ID: 472
- Apoptosis [cytosol]: symbol S_41; initial 0; levels 0-1. Programmed cell death
- Proliferation [cytosol]: symbol S_42; initial 0; levels 0-1. Cell proliferation (increase in cell numbers)
- TGFBR [cytosol]: symbol S_43; initial 0; levels 0-1. Name: Transforming growth factor beta receptor 1, 2, and 3 Gene Name: TGFBR1, TGFBR2, TGFBR3 UNIPROT ID: P36897, P37173, Q03167 Gene ID: 7046, 7048, 7049
- JUN [cytosol]: symbol S_44; initial 0; levels 0-1. Name: Proto-oncogene c-Jun Gene Name: JUN UNIPROT ID: P05412 Gene ID: 3725
- MDM2 [cytosol]: symbol S_45; initial 0; levels 0-1. Name: E3 ubiquitin-protein ligase Mdm2 Gene Name: MDM2 UNIPROT ID: Q00987 Gene ID: 4193
- TAOK [cytosol]: symbol S_46; initial 0; levels 0-1. Name: Serine/threonine-protein kinase TAO1, TAO2, and TAO3 Gene Name: TAOK1, TAOK2, and TAOK3 UNIPROT ID: Q7L7X3, Q9UL54, Q9H2K8 Gene ID: 57551, 9344
- MEK1_2 [cytosol]: symbol S_47; initial 0; levels 0-1. Name: Mitogen-activated protein kinase kinase 1 and 2 Gene Name: MAP2K1, MAP2K2 UNIPROT ID: Q02750, P36507 Gene ID: 5604, 5605
- p53 [cytosol]: symbol S_48; initial 0; levels 0-1. Name: Cellular tumor antigen p53 Gene Name: TP53 UNIPROT ID: P04637 Gene ID: 7157
- PI3K [cytosol]: symbol S_49; initial 0; levels 0-1. Name: Phosphatidylinositol 4,5-bisphosphate 3-kinase catalytic subunit alpha isoform Gene Name: PIK3CA UNIPROT ID: P42336 Gene ID: 5290
- PDK1 [cytosol]: symbol S_50; initial 0; levels 0-1. Name: Pyruvate dehydrogenase kinase, isozyme 1 Gene Name: PDK1 UNIPROT ID: Q15118 Gene ID: 5163
- RAF [cytosol]: symbol S_51; initial 0; levels 0-1. Name: V-raf-1 murine leukemia viral oncogene homolog 1, Serine/threonine-protein kinase B-raf, and Serine/threonine-protein kinase A-Raf Gene ID: RAF1, BRAF, ARAF UNIPROT ID: P04049, P15056, P10398 Gene ID: 5894, 673, 369
- FGFR3 [cytosol]: symbol S_52; initial 0; levels 0-1. Name: Fibroblast growth factor receptor 3 Gene Name: FGFR3 UNIPROT ID: P22607 Gene ID: 2261
- CREB [cytosol]: symbol S_53; initial 0; levels 0-1. Name: Cyclic AMP-responsive element-binding protein 1 Gene Name: CREB1 UNIPROT ID: P16220 Gene ID: 1385

Logical rules
- p21 [cytosol]: level 1 if S_48 = 1 and not (S_23 = 1); otherwise 0
   inputs: AKT [cytosol] (inhibits), p53 [cytosol] (activates)
   p53 and not AKT activate p21.
- PTEN [cytosol]: level 1 if S_48 = 1; otherwise 0
   inputs: p53 [cytosol] (activates)
   p53 activates PTEN.
- SPRY [cytosol]: level 1 if S_29 = 1; otherwise 0
   inputs: ERK [cytosol] (activates)
   ERK activates SPRY.
- BCL2 [cytosol]: level 1 if S_53 = 1 and S_23 = 1; otherwise 0
   inputs: CREB [cytosol] (activates), AKT [cytosol] (activates)
   CREB activates BCL2 in the presence of AKT.
- ATF2 [cytosol]: level 1 if S_12 = 1 or S_28 = 1; otherwise 0
   inputs: JNK [cytosol] (activates), p38 [cytosol] (activates)
   JNK and p38 are positive regulators of ATF2.
- SMAD [cytosol]: level 1 if S_43 = 1; otherwise 0
   inputs: TGFBR [cytosol] (activates)
   TGFBR activates SMAD.
- Growth_Arrest [cytosol]: level 1 if S_1 = 1; otherwise 0
   inputs: p21 [cytosol] (activates)
   p21 activates Growth_Arrest.
- FOS [cytosol]: level 1 if S_29 = 1 and S_34 = 1 and (S_19 = 1 or S_53 = 1); otherwise 0
   inputs: RSK [cytosol] (activates), ERK [cytosol] (activates), ELK1 [cytosol] (activates), CREB [cytosol] (activates)
   ERK upregulates FOS in the presence of RSK and either CREB or ELK1.
- TAK1 [cytosol]: level 1 if S_43 = 1; otherwise 0
   inputs: TGFBR [cytosol] (activates)
   TGFBR activates TAK1.
- SOS [cytosol]: level 1 if S_27 = 1 and not (S_34 = 1); otherwise 0
   inputs: RSK [cytosol] (inhibits), GRB2 [cytosol] (activates)
   GRB2 and NOT RSK activates SOS.
- p38 [cytosol]: level 1 if S_32 = 1 and S_15 = 1 or S_46 = 1 and S_15 = 1 or S_10 = 1 and S_15 = 1 or S_10 = 1 and not (S_24 = 1) or S_46 = 1 and not (S_24 = 1) or S_46 = 1 and S_32 = 1 or S_10 = 1 and S_32 = 1 or S_15 = 1 and not (S_24 = 1) or S_10 = 1 and S_46 = 1 or S_32 = 1 and not (S_24 = 1); otherwise 0
   inputs: TAK1 [cytosol] (activates), DUSP1 [cytosol] (inhibits), MTK1 [cytosol] (activates), MAP3K1_3 [cytosol] (activates), TAOK [cytosol] (activates)
   MAP3K1_3 and MTK1 activate p38. MAP3K1_3 activate p38, when DUSP1 is inactive. MTK1 activates p38, when DUSP1 is inactive. TAK1 adn MTK1 activate p38. TAK1 and MAP3K1_3 activate p38. TAK1 and TAOK activate p38. TAK1 activates p38, when DUSP1 is inactive. TAOK and MAP3K1_3 activate p38. TAOK and MTK1 activate p38. TAOK activates p38, when DUSP1 is inactive.
- MAX [cytosol]: level 1 if S_12 = 1; otherwise 0
   inputs: p38 [cytosol] (activates)
   p38 activates MAX.
- PKC [cytosol]: level 1 if S_30 = 1; otherwise 0
   inputs: PLCG [cytosol] (activates)
   PLCG activates PKC.
- MTK1 [cytosol]: level 1 if S_36 = 1; otherwise 0
   inputs: GADD45 [cytosol] (activates)
   GADD 45 activate MTK1.
- PPP2CA [cytosol]: level 1 if S_12 = 1; otherwise 0
   inputs: p38 [cytosol] (activates)
   p38 activates PPP2CA.
- FRS2 [cytosol]: level 1 if S_52 = 1 and not (S_4 = 1 or S_27 = 1); otherwise 0
   inputs: GRB2 [cytosol] (inhibits), SPRY [cytosol] (inhibits), FGFR3 [cytosol] (activates)
   FGFR3 and not GRB2 and not SPRY activate FRS2.
- FOXO3 [cytosol]: level 1 if S_28 = 1 and not (S_23 = 1); otherwise 0
   inputs: JNK [cytosol] (activates), AKT [cytosol] (inhibits)
   FOXO3 is activated by JNK and downregulated by AKT, which expresses dominance over JNK.
- ELK1 [cytosol]: level 1 if S_12 = 1 or S_28 = 1 or S_29 = 1; otherwise 0
   inputs: JNK [cytosol] (activates), ERK [cytosol] (activates), p38 [cytosol] (activates)
   ERK, JNK, and p38 are all activators of ELK1.
- EGFR [cytosol]: level 1 if S_4 = 1 and not (S_14 = 1 or S_27 = 1) or S_35 = 1 and not (S_14 = 1 or S_27 = 1); otherwise 0
   inputs: GRB2 [cytosol] (inhibits), PKC [cytosol] (inhibits), SPRY [cytosol] (activates), EGFR_stimulus [extracellular] (activates)
   EGFR is activated by SPRY and EGFR_stimulus. PKC and GRB2 negatively regulate EGFR and express dominance over SPRY and EGRF_stimulus.
- p70 [cytosol]: level 1 if S_50 = 1 and S_29 = 1; otherwise 0
   inputs: ERK [cytosol] (activates), PDK1 [cytosol] (activates)
   PDK1 and ERK activate p70.
- MYC [cytosol]: level 1 if S_25 = 1 and S_23 = 1 or S_25 = 1 and S_13 = 1; otherwise 0
   inputs: MAX [cytosol] (activates), AKT [cytosol] (activates), MSK [cytosol] (activates)
   MSK and MAX activate MYC. MSK and AKT activate MYC.
- AKT [cytosol]: level 1 if S_50 = 1 and not (S_2 = 1); otherwise 0
   inputs: PTEN [cytosol] (inhibits), PDK1 [cytosol] (activates)
   AKT is activated by PDK1 and inhibited by PTEN, which expresses dominance over PDK1.
- DUSP1 [cytosol]: level 1 if S_53 = 1; otherwise 0
   inputs: CREB [cytosol] (activates)
   CREB positively regulates DUSP1.
- MSK [cytosol]: level 1 if S_29 = 1 or S_12 = 1; otherwise 0
   inputs: ERK [cytosol] (activates), p38 [cytosol] (activates)
   ERK or p38 activate MSK.
- GAB1 [cytosol]: level 1 if S_49 = 1 or S_27 = 1; otherwise 0
   inputs: GRB2 [cytosol] (activates), PI3K [cytosol] (activates)
   GRB2 or PI3K activate GAB1.
- GRB2 [cytosol]: level 1 if S_20 = 1 or S_43 = 1 or S_17 = 1; otherwise 0
   inputs: EGFR [cytosol] (activates), FRS2 [cytosol] (activates), TGFBR [cytosol] (activates)
   EGFR, FRS2 or TGFBR activate GRB2.
- JNK [cytosol]: level 1 if S_46 = 1 and S_15 = 1 or S_10 = 1 and S_46 = 1 or S_15 = 1 and not (S_24 = 1) or S_10 = 1 and S_15 = 1 or S_10 = 1 and S_32 = 1 or S_32 = 1 and S_15 = 1 or S_10 = 1 and not (S_24 = 1) or S_46 = 1 and not (S_24 = 1) or S_46 = 1 and S_32 = 1 or S_32 = 1 and not (S_24 = 1); otherwise 0
   inputs: TAK1 [cytosol] (activates), DUSP1 [cytosol] (inhibits), MTK1 [cytosol] (activates), MAP3K1_3 [cytosol] (activates), TAOK [cytosol] (activates)
   MAP3K1_3 activates JNK, when DUSP1 is inactive. MAP3K1_3 adn MTK1 activate JNK. MTK1 activates JNK, when DUSP1 is inactive. TAK1 and MTK1 activate JNK. TAK1 and MAP3K1_3 activate JNK. TAK1 activates JNK, when DUSP1 is inactive. TAK1 and TAOK activate JNK. TAOK and MTK1 activate JNK. TAOK and MAP3K1_3 activate JNK. TAOK activates JNK, when DUSP1 is inactive.
- ERK [cytosol]: level 1 if S_47 = 1; otherwise 0
   inputs: MEK1_2 [cytosol] (activates)
   MEK1_2 activates ERK.
- PLCG [cytosol]: level 1 if S_20 = 1 or S_52 = 1; otherwise 0
   inputs: EGFR [cytosol] (activates), FGFR3 [cytosol] (activates)
   EGFR or FGFR3 activate PLCG.
- p14 [cytosol]: level 1 if S_22 = 1; otherwise 0
   inputs: MYC [cytosol] (activates)
   MYC activates p14.
- MAP3K1_3 [cytosol]: level 1 if S_37 = 1; otherwise 0
   inputs: RAS [cytosol] (activates)
   RAS activates MAP3K1_3.
- RSK [cytosol]: level 1 if S_29 = 1; otherwise 0
   inputs: ERK [cytosol] (activates)
   ERK activates RSK.
- GADD45 [cytosol]: level 1 if S_7 = 1 or S_48 = 1; otherwise 0
   inputs: SMAD [cytosol] (activates), p53 [cytosol] (activates)
   SMAD or p53 activate GADD45.
- RAS [cytosol]: level 1 if S_11 = 1 or S_30 = 1; otherwise 0
   inputs: PLCG [cytosol] (activates), SOS [cytosol] (activates)
   PLCG or SOS activate RAS.
- AP1 [cytosol]: level 1 if S_44 = 1 and (S_9 = 1 or S_6 = 1); otherwise 0
   inputs: JUN [cytosol] (activates), FOS [cytosol] (activates), ATF2 [cytosol] (activates)
   JUN activates AP1 in the presence of either ATF2 or FOS.
- ATM [cytosol]: level 1 if S_33 = 1; otherwise 0
   inputs: DNA_damage [extracellular] (activates)
   DNA_damage activates ATM.
- Apoptosis [cytosol]: level 1 if S_18 = 1 and S_48 = 1 and not (S_5 = 1 or S_29 = 1); otherwise 0
   inputs: BCL2 [cytosol] (inhibits), FOXO3 [cytosol] (activates), ERK [cytosol] (inhibits), p53 [cytosol] (activates)
   FOXO3 activates Apoptosis in the presence of p53. ERK and BCL2 are negative regulators of Apoptosis which express dominance over FOXO3.
- Proliferation [cytosol]: level 1 if S_21 = 1 and S_22 = 1 and not (S_1 = 1); otherwise 0
   inputs: p70 [cytosol] (activates), p21 [cytosol] (inhibits), MYC [cytosol] (activates)
   p70 and MYC and not p21 activate proliferation.
- TGFBR [cytosol]: level 1 if S_39 = 1; otherwise 0
   inputs: TGFBR_stimulus [extracellular] (activates)
   TGFBR_stimulus activates TGFBR.
- JUN [cytosol]: level 1 if S_28 = 1; otherwise 0
   inputs: JNK [cytosol] (activates)
   JNK activates JUN.
- MDM2 [cytosol]: level 1 if S_23 = 1 and not (S_31 = 1) or S_48 = 1 and not (S_31 = 1); otherwise 0
   inputs: AKT [cytosol] (activates), p14 [cytosol] (inhibits), p53 [cytosol] (activates)
   AKT or p53 and not p14 activate MDM2.
- TAOK [cytosol]: level 1 if S_40 = 1; otherwise 0
   inputs: ATM [cytosol] (activates)
   ATM activates TAOK.
- MEK1_2 [cytosol]: level 1 if S_51 = 1 and not (S_38 = 1 or S_16 = 1) or S_32 = 1 and not (S_38 = 1 or S_16 = 1); otherwise 0
   inputs: RAF [cytosol] (activates), PPP2CA [cytosol] (inhibits), AP1 [cytosol] (inhibits), MAP3K1_3 [cytosol] (activates)
   MAP3K1_3 or RAF and not AP1 or not PPP2CA activate MEK1_2.
- p53 [cytosol]: level 1 if S_12 = 1 and not (S_45 = 1) or S_40 = 1 and S_12 = 1 or S_40 = 1 and not (S_45 = 1); otherwise 0
   inputs: ATM [cytosol] (activates), p38 [cytosol] (activates), MDM2 [cytosol] (inhibits)
   ATM and p38 activate p53. ATM activates p53, when MDM2 is inactive. p38 activates p53, when MDM2 is inactive.
- PI3K [cytosol]: level 1 if S_37 = 1 and S_11 = 1 or S_26 = 1; otherwise 0
   inputs: SOS [cytosol] (activates), RAS [cytosol] (activates), GAB1 [cytosol] (activates)
   GAB1 or RAS and SOS activate PI3K.
- PDK1 [cytosol]: level 1 if S_49 = 1; otherwise 0
   inputs: PI3K [cytosol] (activates)
   PI3k activate PDK1.
- RAF [cytosol]: level 1 if S_14 = 1 and not (S_29 = 1 or S_23 = 1) or S_37 = 1 and not (S_29 = 1 or S_23 = 1); otherwise 0
   inputs: PKC [cytosol] (activates), ERK [cytosol] (inhibits), AKT [cytosol] (inhibits), RAS [cytosol] (activates)
   PKC or RAS and not AKT or not ERK activate RAF.
- FGFR3 [cytosol]: level 1 if S_3 = 1 and not (S_27 = 1 or S_14 = 1); otherwise 0
   inputs: GRB2 [cytosol] (inhibits), PKC [cytosol] (inhibits), FGFR3_stimulus [extracellular] (activates)
   FGFR3_stimulus activates FGFR3. GRB2 and PKC are negative regulators of FGFR3 which express dominance over FGFR3_stimulus.
- CREB [cytosol]: level 1 if S_25 = 1; otherwise 0
   inputs: MSK [cytosol] (activates)
   CREB is activated by MSK.

This is MAPK Cancer Cell Fate Network (SBML model, repository sybila/biodivine-boolean-models).

Publication: PMID 24250280

The Mitogen-Activated Protein Kinase (MAPK) network consists of tightly interconnected signalling pathways involved in diverse cellular processes, such as cell cycle, survival, apoptosis and differentiation. Although several studies reported the involvement of these signalling cascades in cancer deregulations, the precise mechanisms underlying their influence on the balance between cell proliferation and cell death (cell fate decision) in pathological circumstances remain elusive. Based on an extensive analysis of published data, we have built a comprehensive and generic reaction map for the MAPK signalling network, using CellDesigner software. In order to explore the MAPK responses to different stimuli and better understand their contributions to cell fate decision, we have considered the most crucial components and interactions and encoded them into a logical model, using the software GINsim. Our logical model analysis particularly focuses on urinary bladder cancer, where MAPK network deregulations have often been associated with specific phenotypes. To cope with the combinatorial explosion of the number of states, we have applied novel algorithms for model reduction and for the compression of state transition graphs, both implemented into the software GINsim. The results of systematic simulations for different signal combinations and network perturbations were found globally coherent with published data. In silico experiments further enabled us to delineate the roles of specific components, cross-talks and regulatory feedbacks in cell fate decision. Finally, tentative proliferative or anti-proliferative mechanisms can be connected with established bladder cancer deregulations, namely Epidermal Growth Factor Receptor (EGFR) over-expression and Fibroblast Growth Factor Receptor 3 (FGFR3) activating mutations.